Exosc5 (MGI:MGI:107889)
GO-CAM causal activity model. Organism: Mus musculus.

Annotated activities:
- Exosc5 acts causally upstream of or within defense response to virus [sequence orthology: GO_REF:0000008]
- Exosc5 has no recorded molecular function [no data found: GO_REF:0000015]
- Exosc5 acts causally upstream of or within RNA catabolic process [mutant phenotype: PMID 21670248]